Cholesterol (part 4 of 5)
Mus musculus, Comparative Toxicogenomics Database, MeSH D002784

- [[Cadmium co-treated with Arsenic co-treated with Mercury co-treated with Diclofenac co-treated with flumequine] affects cholesterol metabolic process] which results in increased abundance of Cholesterol, in Liver (PMID 38945390)
- [[Cadmium co-treated with Dietary Fats] affects cholesterol metabolic process] which results in increased abundance of Cholesterol, in Plasma (PMID 34998821)
- CAV1 protein affects the reaction [[2,3,5-trichloro-6-phenyl-(1,4)benzoquinone promotes the reaction [[APOE protein affects the susceptibility to Dietary Fats] which affects cholesterol metabolic process]] which affects the abundance of Cholesterol], in Aorta (PMID 35349355)
- celastrol inhibits the reaction [[Dietary Fats affects cholesterol metabolic process] which results in increased abundance of Cholesterol], in Serum (PMID 35679966)
- [[Cholesterol, Dietary co-treated with Dietary Fats] affects cholesterol metabolic process] which results in increased abundance of Cholesterol, in Serum (PMID 32923658)
- crocin inhibits the reaction [[Zearalenone affects cholesterol metabolic process] which results in increased abundance of Cholesterol], in Heart (PMID 26231423)
- Curcumin inhibits the reaction [[bisphenol A affects cholesterol metabolic process] which results in increased abundance of Cholesterol], in Liver (PMID 37701206)
- [cyhalothrin affects cholesterol metabolic process] which results in increased abundance of Cholesterol, in Plasma (PMID 36529352)
- [decabromodiphenyl ethane affects cholesterol metabolic process] which affects the abundance of Cholesterol, in Liver (PMID 35817173)
- Deferoxamine inhibits the reaction [[Valproic Acid affects cholesterol metabolic process] which results in increased abundance of Cholesterol], in Liver (PMID 39147356)
- diacerein inhibits the reaction [[Letrozole affects cholesterol metabolic process] which results in increased abundance of Cholesterol], in Serum (PMID 37030623)
- [Dietary Fats affects cholesterol metabolic process] which results in increased abundance of Cholesterol, in Serum (PMID 31408376, 31730885, 32735172)
- [Dietary Fats affects cholesterol metabolic process] which results in increased abundance of Cholesterol, in Liver (PMID 26400185, 31730885, 32759940)
- [Dietary Fats affects cholesterol metabolic process] which results in increased abundance of Cholesterol, in Plasma (PMID 32745781, 32780721, 33421258)
- [[Dietary Fats co-treated with 2-chloro-N-(4-chlorobiphenyl-2-yl)nicotinamide co-treated with Captan co-treated with Chlorpyrifos co-treated with thiacloprid co-treated with Thiophanate co-treated with Ziram] affects cholesterol metabolic process] which results in increased abundance of Cholesterol, in Plasma (PMID 32745781)
- [[Dietary Fats co-treated with bisphenol AF] affects cholesterol metabolic process] which results in decreased abundance of Cholesterol, in Liver (PMID 36632902)
- [[Dietary Fats co-treated with bisphenol F] affects cholesterol metabolic process] which results in decreased abundance of Cholesterol, in Liver (PMID 36632902)
- [[Dietary Fats co-treated with Cholesterol, Dietary] affects cholesterol metabolic process] which results in increased abundance of Cholesterol, in Plasma (PMID 26942110)
- [[Dietary Fats co-treated with Cholesterol, Dietary co-treated with Dietary Sucrose co-treated with Fructose] affects cholesterol metabolic process] which results in increased abundance of Cholesterol, in Serum (PMID 37271273)
- [[Dietary Fats co-treated with Cholesterol, Dietary co-treated with Dietary Sucrose co-treated with Fructose co-treated with Ethanol] affects cholesterol metabolic process] which results in increased abundance of Cholesterol, in Serum (PMID 37271273)
- [[Dietary Fats co-treated with Streptozocin] affects cholesterol metabolic process] which results in increased abundance of Cholesterol, in Serum (PMID 33359794)
- [Dietary Fats results in increased cholesterol metabolic process] which results in increased abundance of Cholesterol, in Liver (PMID 22227333)
- [[Dietary Sucrose co-treated with Dietary Fats] affects cholesterol metabolic process] which results in increased abundance of Cholesterol, in Serum (PMID 32784060)
- [[Dietary Sucrose co-treated with Dietary Fats] results in increased cholesterol metabolic process] which results in increased abundance of Cholesterol, in Serum (PMID 39084266)
- [Diethylhexyl Phthalate affects cholesterol metabolic process] which results in increased abundance of Cholesterol, in Serum (PMID 23277027, 28105114, 32325186)
- Diethylhexyl Phthalate promotes the reaction [[[Streptozocin co-treated with Dietary Fats] affects cholesterol metabolic process] which results in increased abundance of Cholesterol], in Serum (PMID 33484791)
- [difenoconazole affects cholesterol metabolic process] which results in decreased abundance of Cholesterol, in Serum (PMID 34425431)
- EGF protein inhibits the reaction [[aroclor 1260 affects cholesterol metabolic process] which results in decreased abundance of Cholesterol], in Plasma (PMID 33788613)
- epigallocatechin gallate inhibits the reaction [[1,3-dichloro-2-propanol affects cholesterol metabolic process] which results in increased abundance of Cholesterol], in Serum (PMID 30092300)
- epigallocatechin gallate inhibits the reaction [[1,3-dichloro-2-propanol affects cholesterol metabolic process] which results in increased abundance of Cholesterol], in Liver (PMID 30092300)
- [Estradiol affects cholesterol metabolic process] which results in increased abundance of Cholesterol, in Serum (PMID 39298647)
- [Ethanol affects cholesterol metabolic process] which results in increased abundance of Cholesterol, in Serum (PMID 31711802, 35143882, 37271273)
- [Ethanol affects cholesterol metabolic process] which results in increased abundance of Cholesterol, in Liver (PMID 34192554, 39862944)
- [Ethinyl Estradiol affects cholesterol metabolic process] which results in increased abundance of Cholesterol, in Liver (PMID 34058177)
- evodiamine inhibits the reaction [[Dietary Fats affects cholesterol metabolic process] which results in increased abundance of Cholesterol], in Plasma (PMID 34902249)
- Fenofibrate inhibits the reaction [[tyloxapol affects cholesterol metabolic process] which results in increased abundance of Cholesterol], in Serum (PMID 37076581)
- ferrostatin-1 inhibits the reaction [[Valproic Acid affects cholesterol metabolic process] which results in increased abundance of Cholesterol], in Liver (PMID 39147356)
- ferulic acid inhibits the reaction [[sodium arsenite affects cholesterol metabolic process] which results in increased abundance of Cholesterol], in Serum (PMID 37393015)
- ferulic acid inhibits the reaction [[tyloxapol affects cholesterol metabolic process] which results in increased abundance of Cholesterol], in Serum (PMID 37076581)
- flavangenol inhibits the reaction [[Dietary Fats results in increased cholesterol metabolic process] which results in increased abundance of Cholesterol], in Liver (PMID 22227333)
- Folic Acid inhibits the reaction [[Dietary Fats affects cholesterol metabolic process] which results in increased abundance of Cholesterol], in Liver (PMID 26400185)
- [geraniol inhibits the reaction [[Pamidronate co-treated with Acetylmuramyl-Alanyl-Isoglutamine] affects cholesterol metabolic process]] which results in decreased abundance of Cholesterol, in Serum (PMID 21282739)
- ginkgolide B inhibits the reaction [[[APOE protein affects the susceptibility to Dietary Fats] which affects cholesterol metabolic process] which affects the abundance of Cholesterol], in Serum (PMID 32976958)
- ginkgolide B inhibits the reaction [[[APOE protein affects the susceptibility to Dietary Fats] which affects cholesterol metabolic process] which affects the abundance of Cholesterol], in Liver (PMID 32976958)
- ginsenoside Rg3 inhibits the reaction [[[Streptozocin co-treated with Dietary Fats] affects cholesterol metabolic process] which results in increased abundance of Cholesterol], in Serum (PMID 39579577)
- ginsenoside Rh4 inhibits the reaction [[[Dietary Fats co-treated with Streptozocin] affects cholesterol metabolic process] which results in increased abundance of Cholesterol], in Serum (PMID 33359794)
- GJA1 protein affects the reaction [[Nicotine affects cholesterol metabolic process] which results in increased abundance of Cholesterol], in Serum (PMID 36720419)
- [[Glucose co-treated with Fatty Acids, Nonesterified] affects cholesterol metabolic process] which results in increased abundance of Cholesterol, in Hepatocytes, Cell Line, Transformed (PMID 39059604)
- [imidacloprid affects cholesterol metabolic process] which results in decreased abundance of Cholesterol, in Testis (PMID 31780179)
- [[Iodine deficiency co-treated with Propylthiouracil] affects cholesterol metabolic process] which results in increased abundance of Cholesterol, in Serum (PMID 23517243)
- [Isoproterenol affects cholesterol metabolic process] which results in increased abundance of Cholesterol, in Serum (PMID 37016276)
- jujuboside A inhibits the reaction [[[Glucose co-treated with Fatty Acids, Nonesterified] affects cholesterol metabolic process] which results in increased abundance of Cholesterol], in Hepatocytes, Cell Line, Transformed (PMID 39059604)
- jujuboside A inhibits the reaction [[LEPR mutant form affects cholesterol metabolic process] which results in increased abundance of Cholesterol], in Liver (PMID 39059604)
- lac dye inhibits the reaction [[Dietary Fats affects cholesterol metabolic process] which results in increased abundance of Cholesterol], in Plasma (PMID 36828244)
- [[LDLR protein affects the susceptibility to bisphenol A] which affects cholesterol metabolic process] which affects the abundance of Cholesterol, in Aorta (PMID 31842455)
- [LEP protein affects cholesterol metabolic process] which affects the abundance of Cholesterol, in Serum (PMID 39265716)
- [LEPR mutant form affects cholesterol metabolic process] which results in increased abundance of Cholesterol, in Liver (PMID 39059604)
- [LEPR protein affects cholesterol metabolic process] which affects the abundance of Cholesterol, in Serum (PMID 39265716)
- [LEPR protein affects cholesterol metabolic process] which affects the expression of Cholesterol, in Serum (PMID 36880193)
- [Letrozole affects cholesterol metabolic process] which results in increased abundance of Cholesterol, in Serum (PMID 37030623)
- [Mercuric Chloride affects cholesterol metabolic process] which results in increased abundance of Cholesterol, in Liver (PMID 37172713)
- [[Metformin co-treated with Ethinyl Estradiol] affects cholesterol metabolic process] which results in increased abundance of Cholesterol, in Liver (PMID 34058177)
- Metformin inhibits the reaction [[Dietary Fats affects cholesterol metabolic process] which results in increased abundance of Cholesterol], in Serum (PMID 36592823)
- Metformin inhibits the reaction [[Dietary Fats affects cholesterol metabolic process] which results in increased abundance of Cholesterol], in Liver (PMID 36592823)
- Metformin inhibits the reaction [[[Streptozocin co-treated with Dietary Fats] affects cholesterol metabolic process] which results in increased abundance of Cholesterol], in Serum (PMID 37337224)
- [[Methionine deficiency co-treated with Choline deficiency] affects cholesterol metabolic process] which results in decreased abundance of Cholesterol, in Serum (PMID 37023836)
- [[methylmercuric chloride co-treated with Dietary Fats] affects cholesterol metabolic process] which results in increased abundance of Cholesterol, in Plasma (PMID 39921560)
- [Methylmercury Compounds affects cholesterol metabolic process] which results in increased abundance of Cholesterol, in Serum (PMID 34670124)
- [Mitogens affects cholesterol metabolic process] which results in increased abundance of Cholesterol, in Spleen, T-Lymphocytes, Cytosol (PMID 30664314)
- [Mitogens affects cholesterol metabolic process] which results in increased abundance of Cholesterol, in Spleen, T-Lymphocytes, Cell Nucleus (PMID 30664314)
- [mono-(2-ethylhexyl)phthalate affects cholesterol metabolic process] which results in increased abundance of Cholesterol, in Serum (PMID 22953781)
- morroniside inhibits the reaction [[A protein affects cholesterol metabolic process] which results in increased abundance of Cholesterol], in Serum (PMID 37769864)
- naringenin inhibits the reaction [[tyloxapol affects cholesterol metabolic process] which results in increased abundance of Cholesterol], in Serum (PMID 37076581)
- neohesperidin inhibits the reaction [[Dietary Fats affects cholesterol metabolic process] which results in increased abundance of Cholesterol], in Serum (PMID 32759940)
- neohesperidin inhibits the reaction [[Dietary Fats affects cholesterol metabolic process] which results in increased abundance of Cholesterol], in Liver (PMID 32759940)
- NFATC4 protein affects the reaction [[Ethanol affects cholesterol metabolic process] which results in increased abundance of Cholesterol], in Liver (PMID 34192554)
- [Nicotine affects cholesterol metabolic process] which results in increased abundance of Cholesterol, in Serum (PMID 36720419)
- [nuciferine affects cholesterol metabolic process] which results in decreased abundance of Cholesterol, in Serum (PMID 35565866)
- omaveloxolone analog promotes the reaction [[[Streptozocin co-treated with Dietary Fats] affects cholesterol metabolic process] which results in increased abundance of Cholesterol], in Serum (PMID 32410268)
- [[osteum co-treated with Palmitic Acid] affects cholesterol metabolic process] which results in increased abundance of Cholesterol, in Liver (PMID 34757160)
- [Ozone results in increased cholesterol metabolic process] which results in decreased abundance of Cholesterol, in Lung (PMID 27703007)
- [Palm Oil affects cholesterol metabolic process] which results in increased abundance of Cholesterol, in Plasma (PMID 39197524)
- [Palm Oil analog affects cholesterol metabolic process] which results in increased abundance of Cholesterol, in Plasma (PMID 39197524)
- [[Palm Oil co-treated with 3,4,5,3',4'-pentachlorobiphenyl] affects cholesterol metabolic process] which results in increased abundance of Cholesterol, in Liver (PMID 39197524)
- [Pamidronate affects cholesterol metabolic process] which results in decreased abundance of Cholesterol, in Serum (PMID 21282739)
- [penconazole affects cholesterol metabolic process] which affects the abundance of Cholesterol, in Liver (PMID 31733957)
- [perfluorobutyric acid affects cholesterol metabolic process] which results in increased abundance of Cholesterol, in Serum (PMID 34474067)
- [perfluoro-n-nonanoic acid affects cholesterol metabolic process] which results in decreased abundance of Cholesterol, in Serum (PMID 30294798)
- perfluorooctanoic acid inhibits the reaction [[[Dietary Fats co-treated with Cholesterol, Dietary] affects cholesterol metabolic process] which results in increased abundance of Cholesterol], in Liver (PMID 26942110)
- perfluorooctanoic acid promotes the reaction [[[Dietary Fats co-treated with Cholesterol, Dietary] affects cholesterol metabolic process] which results in increased abundance of Cholesterol], in Plasma (PMID 26942110)
- perfluorooctanoic acid promotes the reaction [[[Dietary Fats co-treated with Cholesterol, Dietary] affects cholesterol metabolic process] which results in increased abundance of Cholesterol], in Ovary (PMID 26942110)
- [Poloxalene affects cholesterol metabolic process] which results in increased abundance of Cholesterol, in Plasma (PMID 36799065)
- PPARG protein affects the reaction [NFATC4 protein affects the reaction [[Ethanol affects cholesterol metabolic process] which results in increased abundance of Cholesterol]], in Liver (PMID 34192554)
- propamocarb affects the reaction [[[APOE protein affects the susceptibility to Dietary Fats] which affects cholesterol metabolic process] which affects the abundance of Cholesterol], in Serum (PMID 34426332)
- propamocarb promotes the reaction [[Dietary Fats affects cholesterol metabolic process] which results in increased abundance of Cholesterol], in Serum (PMID 34426332)
- propamocarb promotes the reaction [[Dietary Fats affects cholesterol metabolic process] which results in increased abundance of Cholesterol], in Liver (PMID 34426332)
- [[propiconazole affects the susceptibility to Dietary Fats] which affects cholesterol metabolic process] which affects the abundance of Cholesterol, in Plasma (PMID 39718591)
- qidan inhibits the reaction [[Dietary Fats affects cholesterol metabolic process] which results in increased abundance of Cholesterol], in Serum (PMID 36592823)
- qidan inhibits the reaction [[Dietary Fats affects cholesterol metabolic process] which results in increased abundance of Cholesterol], in Liver (PMID 36592823)
- Quinic Acid inhibits the reaction [[Dietary Fats affects cholesterol metabolic process] which results in increased abundance of Cholesterol], in Serum (PMID 36006763)
- scutellarin inhibits the reaction [[[Streptozocin co-treated with Dietary Fats] affects cholesterol metabolic process] which results in increased abundance of Cholesterol], in Serum (PMID 34610774)
- Silymarin inhibits the reaction [[Ethanol affects cholesterol metabolic process] which results in increased abundance of Cholesterol], in Serum (PMID 39862944)
- Silymarin inhibits the reaction [[Ethanol affects cholesterol metabolic process] which results in increased abundance of Cholesterol], in Liver (PMID 39862944)
- [sodium arsenite affects cholesterol metabolic process] which results in increased abundance of Cholesterol, in Serum (PMID 37393015)
- [Sodium Selenite results in increased abundance of Selenium] inhibits the reaction [[[Vancomycin co-treated with Neomycin co-treated with Ampicillin co-treated with Metronidazole co-treated with Amphotericin B] affects cholesterol metabolic process] which results in increased abundance of Cholesterol], in Hepatocytes (PMID 36464106)
- [SR 48692 affects cholesterol metabolic process] which results in decreased abundance of Cholesterol, in Plasma (PMID 37952698)
- SR 48692 affects the reaction [[Dietary Fats affects cholesterol metabolic process] which results in increased abundance of Cholesterol], in Plasma (PMID 37952698)
- [Streptozocin affects cholesterol metabolic process] which results in increased abundance of Cholesterol, in Serum (PMID 34896238)
- [Streptozocin affects cholesterol metabolic process] which results in increased abundance of Cholesterol, in Liver (PMID 34896238)
- [[Streptozocin co-treated with Dietary Fats] affects cholesterol metabolic process] which results in increased abundance of Cholesterol, in Serum (PMID 32410268, 33484791, 34610774)
- swietenine affects the reaction [[LEPR protein affects cholesterol metabolic process] which affects the expression of Cholesterol], in Serum (PMID 36880193)
- [Tetanus Toxoid affects cholesterol metabolic process] which results in increased abundance of Cholesterol, in Spleen, T-Lymphocytes, Cytosol (PMID 30664314)
- [Tetanus Toxoid affects cholesterol metabolic process] which results in increased abundance of Cholesterol, in Spleen, T-Lymphocytes, Cell Nucleus (PMID 30664314)
- [[Thioctic Acid co-treated with Silicon] affects cholesterol metabolic process] which results in decreased abundance of Cholesterol, in Serum (PMID 34252510)
- tianhuang inhibits the reaction [[[Streptozocin co-treated with Dietary Fats] affects cholesterol metabolic process] which results in increased abundance of Cholesterol], in Serum (PMID 37337224)
- timosaponin B-II inhibits the reaction [[Ethanol affects cholesterol metabolic process] which results in increased abundance of Cholesterol], in Serum (PMID 39862944)
- timosaponin B-II inhibits the reaction [[Ethanol affects cholesterol metabolic process] which results in increased abundance of Cholesterol], in Liver (PMID 39862944)
- [Tobacco Smoke Pollution affects cholesterol metabolic process] which results in increased abundance of Cholesterol, in Liver (PMID 33440193)
- TRAJ18 protein affects the reaction [[triptolide affects cholesterol metabolic process] which results in increased abundance of Cholesterol], in Serum (PMID 32987112)
- trelagliptin inhibits the reaction [[Dietary Fats affects cholesterol metabolic process] which results in increased abundance of Cholesterol], in Plasma (PMID 33421258)
- Triiodothyronine inhibits the reaction [[[Iodine deficiency co-treated with Propylthiouracil] affects cholesterol metabolic process] which results in increased abundance of Cholesterol], in Serum (PMID 23517243)
- [triphenyl phosphate affects cholesterol metabolic process] which results in increased abundance of Cholesterol, in Serum (PMID 36563926)
- [triptolide affects cholesterol metabolic process] which results in increased abundance of Cholesterol, in Serum (PMID 32987112, 36520315)
- [tyloxapol affects cholesterol metabolic process] which results in increased abundance of Cholesterol, in Serum (PMID 37076581)
- [Valproic Acid affects cholesterol metabolic process] which results in increased abundance of Cholesterol, in Liver (PMID 33007364, 39147356)
- [[Vancomycin co-treated with Neomycin co-treated with Ampicillin co-treated with Metronidazole co-treated with Amphotericin B] affects cholesterol metabolic process] which results in increased abundance of Cholesterol, in Hepatocytes (PMID 36464106)
- [Zearalenone affects cholesterol metabolic process] which results in increased abundance of Cholesterol, in Heart (PMID 26231423)
- Acetylcysteine inhibits the reaction [[[bisphenol A co-treated with Dietary Fats co-treated with Cholesterol co-treated with Cholic Acid] affects deoxyguanosine biosynthetic process] which results in increased abundance of 8-Hydroxy-2'-Deoxyguanosine], in Liver (PMID 35622622)
- [[bisphenol A co-treated with Dietary Fats co-treated with Cholesterol co-treated with Cholic Acid] affects deoxyguanosine biosynthetic process] which results in increased abundance of 8-Hydroxy-2'-Deoxyguanosine, in Liver (PMID 35622622)
- Buthionine Sulfoximine promotes the reaction [[Cholesterol co-treated with Sodium Cholate] results in decreased glutathione biosynthetic process], in Liver (PMID 37051633)
- [Cholesterol co-treated with Sodium Cholate] results in decreased glutathione biosynthetic process, in Liver (PMID 37051633)
- S-ethyl glutathione inhibits the reaction [Buthionine Sulfoximine promotes the reaction [[Cholesterol co-treated with Sodium Cholate] results in decreased glutathione biosynthetic process]], in Liver (PMID 37051633)
- S-ethyl glutathione inhibits the reaction [[Cholesterol co-treated with Sodium Cholate] results in decreased glutathione biosynthetic process], in Liver (PMID 37051633)
- Clioquinol inhibits the reaction [[Copper co-treated with Cholesterol] affects glutathione metabolic process], in Brain (PMID 25856695)
- Clioquinol inhibits the reaction [[[Copper co-treated with Cholesterol] affects glutathione metabolic process] which results in decreased abundance of Glutathione], in Brain (PMID 25856695)
- [Copper co-treated with Cholesterol] affects glutathione metabolic process, in Brain (PMID 25856695)
- [[Copper co-treated with Cholesterol] affects glutathione metabolic process] which results in decreased abundance of Glutathione, in Brain (PMID 25856695)
- [columbamine affects glycolipid metabolic process] which results in decreased abundance of Cholesterol, in 3T3-L1 Cells (PMID 32535096)
- [coptisine affects glycolipid metabolic process] which results in decreased abundance of Cholesterol, in 3T3-L1 Cells (PMID 32535096)
- [ginsenoside Rg3 affects glycolipid metabolic process] which results in decreased abundance of Cholesterol, in 3T3-L1 Cells (PMID 32535096)
- [ginsenoside Rg5 affects glycolipid metabolic process] which results in decreased abundance of Cholesterol, in 3T3-L1 Cells (PMID 32535096)
- [ginsenoside Rh4 affects glycolipid metabolic process] which results in decreased abundance of Cholesterol, in 3T3-L1 Cells (PMID 32535096)
